Pathway: D-alanine degradation
Organism: Neisseria gonorrhoeae (strain ATCC 700825 / FA 1090)

Class: Amino-acid degradation

Sub-pathway: NH(3) and pyruvate from D-alanine
Step 1 of 1: D-amino acid dehydrogenase, gene dadA (NGO_1808), UniProt Q5F5W1, EC 1.4.99.-
  a D-alpha-amino acid + A + H2O = a 2-oxocarboxylate + AH2 + NH4(+) [RHEA:18125]
  Cofactors: FAD
